SynGO synapse annotation of Cntn5
Organism: Mus musculus
Type: Gene Ontology causal activity model
Rationale: Fig 3: Contactin-5 / NB-2 in cultured hippocampal neurons co-localized with presynaptic synapsin. Fig 4: Synaptosomal fractions of P15 mouse cereral cortices analyzed by western blotting showed strong expression of contactin-5 / NB-2 in a fraction containing both presynaptic Kv1.2 and postsynaptic PSD95, and in a fraction containing only presynaptic Kv1.2 12/10/2017 Pim - Based on the known lipid anchor of the protein, the "anchored component of ... membrane" term was chosen.. Experimental description: "C57BL/6J mice were housed in a specific pathogen-free facility kept under optimal hygiene conditions at Nagaoka University of Technology."
Gene products: Cntn5

Annotated activities:
1. activity of Cntn5 [cell fractionation, cell-based assay, confocal microscopy, immunodetection assay, qualitative western immunoblotting: PMID 22285261]
   occurs in: presynaptic membrane (part of hippocampal formation) [PMID 22285261]

2. activity of Cntn5 [cell fractionation, cell-based assay, confocal microscopy, immunodetection assay, qualitative western immunoblotting: PMID 22285261]
   occurs in: presynaptic membrane (part of cerebral cortex) [PMID 22285261]